# Robo3
Organism: Mus musculus
Protein name: Roundabout homolog 3

Ligands in cell-cell communication lists:
1. Ncam1 (Neural cell adhesion molecule 1): listed by Baccin 2020, Cain 2020, ConnectomeDB2025, LIANA mouse consensus, NicheNet v1, Skelly 2018; inferred from the human pair; membrane ligand; curators' verdict: correct; PMID 16226035
2. Nell2 (Protein kinase C-binding protein NELL2): listed by ConnectomeDB2025, LIANA mouse consensus, OmniPath ligrecextra; inferred from the human pair; PMID 26586761, 32198364
3. Slit2 (Slit homolog 2 protein): listed by CellTalkDB, NicheNet v1; predicted; PMID 22912413
4. Slit3 (Slit homolog 3 protein): listed by CellTalkDB, ConnectomeDB2025; PMID 10102268, 29504949
5. App (Amyloid-beta precursor protein): listed by NicheNet v1; predicted
6. E9QB01: listed by OmniPath ligrecextra; stimulation; PMID 16226035
7. Ntn1 (Netrin-1): listed by CellTalkDB; PMID 25433640
8. Robo1 (Roundabout homolog 1): listed by ConnectomeDB2025; inferred from the human pair; PMID 16226035
9. Robo3 (Roundabout homolog 3): listed by ConnectomeDB2025; PMID 16226035
10. Ttr (Transthyretin): listed by Yuzwa 2016